Organism: Francisella tularensis subsp. tularensis (strain FSC 198)

Sub-pathway: D-alanine from L-alanine
Step 1 of 1: Alanine racemase, gene alr (FTF0573), UniProt Q14IP6, EC 5.1.1.1
  L-alanine = D-alanine [RHEA:20249]
  Cofactors: pyridoxal 5'-phosphate
  Evidence for the pathway: by sequence model

Pathway: D-alanine biosynthesis (amino-acid biosynthesis) in Francisella tularensis subsp. tularensis (strain FSC 198).
